Reaction catalysed:
- N,N'-diacetylchitobiose + H2O = beta-D-glucosaminyl-(1->4)-N-acetyl-D-glucosamine + acetate
Rhea reactions: N,N'-diacetylchitobiose + H2O = beta-D-glucosaminyl-(1->4)-N-acetyl-D-glucosamine + acetate (RHEA:62168)
Pathways recorded on its proteins:
- Glycan degradation; chitin degradation (1)

Swiss-Prot proteins (1 in 1 organisms):
- Thermococcus kodakarensis (strain ATCC BAA-918 / JCM 12380 / KOD1) (Pyrococcus kodakaraensis (strain KOD1)): dac (Q6F4N1)

This is EC 3.5.1.136, N,N'-diacetylchitobiose non-reducing end deacetylase.
Other names: diacetylchitobiose deacetylase
Class: Hydrolases (EC 3.-.-.-) > Acting on carbon-nitrogen bonds, other than peptide bonds (EC 3.5.-.-) > In linear amides (EC 3.5.1.-)
Comments:
- The enzyme, characterized from the archaeons Thermococcus kodakarensis and Pyrococcus horikoshii, deacetylates the non-reducing residue of N,N'-diacetylchitobiose, the end product of the archaeal chitinase, to produce beta-D-glucosaminyl-(1->4)-N-acetyl-D-glucosamine.
- This is in contrast to EC 3.5.1.105, chitin disaccharide deacetylase, which deacetylates N,N'-diacetylchitobiose at the reducing residue to produce N-acetyl-beta-D-glucosaminyl-(1->4)-D-glucosamine.
